Reaction class: C1b-C2c:*-C6a:C5a+O1a-C2c+O1a; C5a-C2c:*-*:C1b+C6a+O5a-C2c+C6a+O1a
KEGG reaction class RC03115 (atom-type changes at the reaction centre, the different atoms and the matched atoms)

[Substrate-product pairs]
* Hydroxypyruvate / Dihydroxyfumarate

[Reactions]
* Hydroxypyruvate + CO2 <=> Dihydroxyfumarate (R01390)
